One subsystem of Staphylococcus aureus N315 (BioModels MODEL2007150001), a genome-scale metabolic model of Staphylococcus aureus: 17 reactions and 14 genes.
The model assigns no subsystems; reactions are grouped by the KEGG pathway of their KEGG reaction, so a group may be only a fragment of its pathway.

reaction | equation | compartment | EC | gene rule | PMID
Imidazole acetaldehyde:NAD+ oxidoreductase | Imidazole-4-acetaldehyde + NAD+ + H2O <=> Imidazole-4-acetate + NADH + H+ | cytosol | 1.2.1.3 | SA0162 or SA1736 or SA1924 | -
3-Methylimidazole acetaldehyde:NAD+ oxidoreductase | Methylimidazole acetaldehyde + NAD+ + H2O <=> Methylimidazoleacetic acid + NADH | cytosol | 1.2.1.5 | - | -
5-Amino-2-oxopentanoate:2-oxoglutarate aminotransferase | L-Histidinol phosphate + 2-Oxoglutarate <=> 3-(Imidazol-4-yl)-2-oxopropyl phosphate + L-Glutamate | cytosol | 2.6.1.9 | SA0679 or SA2469 | -
rxn00862 | L-Histidine + 2-Oxoglutarate <=> Imidazol-5-yl-pyruvate + L-Glutamate | cytosol | 2.6.1.38 | - | -
N-Formimino-L-glutamate formiminohydrolase | N-Formimino-L-glutamate + H2O <=> L-Glutamate + Formamide | cytosol | 3.5.3.8 | SA2125 | -
D-erythro-1-(Imidazol-4-yl)glycerol 3-phosphate hydro-lyase | D-erythro-1-(Imidazol-4-yl)glycerol 3-phosphate <=> 3-(Imidazol-4-yl)-2-oxopropyl phosphate + H2O | cytosol | 4.2.1.19 | SA2468 | -
Nalpha-(beta-alanyl)-L-histidine hydrolase | Carnosine + H2O <=> beta-Alanine + L-Histidine | cytosol | 3.4.13.18, 3.4.13.20 | - | -
L-Histidinal:NAD+ oxidoreductase | L-Histidinal + H2O + 2 NAD+ <=> L-Histidine + 2 NADH + H+ | cytosol | 1.1.1.23 | SA2470 | -
L-Histidine ammonia-lyase | L-Histidine <=> Urocanate + Ammonia | cytosol | 4.3.1.3 | SA0008 | -
4,5-Dihydro-4-oxo-5-imidazolepropanoate hydro-lyase | 4-Imidazolone-5-propanoate <=> Urocanate + H2O | cytosol | 4.2.1.49 | SA2122 | -
4-imidazolone-5-propanoate amidohydrolase | 4-Imidazolone-5-propanoate + H2O <=> N-Formimino-L-glutamate + H+ | cytosol | 3.5.2.7 | SA2121 | -
L-Histidinol-phosphate phosphohydrolase | L-Histidinol phosphate + H2O <=> L-Histidinol + Orthophosphate | cytosol | 3.1.3.15 | - | -
L-Histidinol:NAD+ oxidoreductase | L-Histidinol + NAD+ <=> L-Histidinal + NADH + H+ | cytosol | 1.1.1.23 | SA2470 | -
1-(5-Phospho-D-ribosyl)-ATP:pyrophosphate phosphoribosyl-transferase | 1-(5-Phospho-D-ribosyl)-ATP + Diphosphate <=> ATP + 5-Phospho-alpha-D-ribose 1-diphosphate | cytosol | 2.4.2.17 | SA2471 | -
Phosphoribosyl-ATP pyrophosphohydrolase | 1-(5-Phospho-D-ribosyl)-ATP + H2O <=> Phosphoribosyl-AMP + Diphosphate | cytosol | 3.6.1.31 | SA2464 | -
1-(5-phospho-D-ribosyl)-AMP 1,6-hydrolase | Phosphoribosyl-AMP + H2O <=> 5-(5-Phospho-D-ribosylaminoformimino)-1-(5-phosphoribosyl)-imidazole-4-carboxamide | cytosol | 3.5.4.19 | SA2464 | -
N-(5'-Phospho-D-ribosylformimino)-5-amino-1- | 5-(5-Phospho-D-ribosylaminoformimino)-1-(5-phosphoribosyl)-imidazole-4-carboxamide <=> N-(5'-Phospho-D-1'-ribulosylformimino)-5-amino-1-(5''-phospho-D-ribosyl)-4-imidazolecarboxamide | cytosol | 5.3.1.16 | SA2466 | -

Genes: SA2470, SA0162, SA1736, SA1924, SA0679, SA2469, SA2121, SA2125, SA2464, SA2468, SA2122, SA0008, SA2466, SA2471

Subsystem: Histidine metabolism